Reaction: (3S,5R,6S)-5,6-epoxy-3-hydroxy-5,6-dihydro-12'-apo-beta-caroten-12'-al (MNXM1371704) + 2-cis,4-trans-xanthoxin (MNXM726697) = 9-cis-violaxanthin (MNXM2798) + O2 (MNXM735438)
Mass and charge balanced.
Compounds:
- (3S,5R,6S)-5,6-epoxy-3-hydroxy-5,6-dihydro-12'-apo-beta-caroten-12'-al (MNXM1371704; metacycM:CPD-7280), C25H34O3, charge 0, SMILES CC(/C=C/C=C(C)/C=C/[C@]12OC1C[C@H](O)CC2(C)C)=C\C=C\C=C(/C)CC=O
- 2-cis,4-trans-xanthoxin (MNXM726697; chebi:32304), C15H22O3, charge 0, SMILES CC(=C/C=O)/C=C/[C@@]12O[C@]1(C)C[C@@H](O)CC2(C)C
- 9-cis-violaxanthin (MNXM2798; chebi:35305), C40H56O4, charge 0, SMILES CC(=C/C=C/C(C)=C/C=C/C=C(C)/C=C/C=C(C)/C=C/[C@@]12O[C@]1(C)C[C@@H](O)CC2(C)C)/C=C/[C@@]12O[C@]1(C)C[C@@H](O)CC2(C)C
- O2 (MNXM735438; chebi:15379), O2, charge 0, SMILES O=O

The same reaction in each source database:
- MetaCyc: 9-cis-violaxanthin + dioxygen => 2-cis,4-trans-xanthoxin + (3S,5R,6S)-5,6-epoxy-3-hydroxy-5,6-dihydro-12'-apo-beta-caroten-12'-al

Names: 9-cis-epoxycarotenoid dioxygenase
EC numbers: 1.13.11.51 (9-cis-epoxycarotenoid dioxygenase)
Source identifiers: MetaCyc RXN-7974
MetaNetX MNXR197979
